EC 2.3.1.321: 3'-N-debenzoyltaxol N-benzoyltransferase

Other names: 3'-N-debenzoyl-2'-deoxytaxol N-benzoyltransferase
Class: Transferases (EC 2.-.-.-) > Acyltransferases (EC 2.3.-.-) > Transferring groups other than amino-acyl groups (EC 2.3.1.-)
Reaction catalysed:
- 3'-N-debenzoyltaxol + benzoyl-CoA = paclitaxel + CoA + H(+)
Rhea reactions: 3'-N-debenzoyltaxol + benzoyl-CoA = paclitaxel + CoA + H(+) (RHEA:33687)
Comments:
- The enzyme, present in Taxus species (yew) catalyzes the final step in paclitaxel (Taxol) biosynthesis.
Pathways recorded on its proteins:
- Alkaloid biosynthesis; taxol biosynthesis (2)

Swiss-Prot proteins (2 in 2 organisms):
- Taxus canadensis (Canadian yew): TAX10 (Q8LL69)
- Taxus chinensis (Chinese yew) (Taxus wallichiana var. chinensis): DBTNBT (P0DXK4)
